Drug group: Iodine (131I) human albumin
KEGG drug group DG01195

Members
* D06479  Iodinated (131I) human serum albumin (JP18)
* D02796  Albumin iodinated I 131 serum (USAN)  <US>

Comment
* ATC code: V09XA03
